Category: Golgi outpost
Organism: Homo sapiens
Source: UniProt location, location

Members (5):
1. FAM234B, GLG1, MYO18A, TM9SF2, TPPP